RHEB+GTP (GTP-binding protein Rheb, RHEB, UniProt Q15382)

Organism: Homo sapiens
Cofactors: Guanosine triphosphate

Reactions it takes part in:
RHEB+GTP => RHEB+GDP
RHEB+GTP => Serine/threonine-protein kinase mTOR

Function:
Stimulates the phosphorylation of S6K1 and EIF4EBP1 through activation of mTORC1 signaling. Activates the protein kinase activity of mTORC1. Has low intrinsic GTPase activity